Kinetic measurements of one enzymatic reaction
Bacillus subtilis: maltose-6'-phosphate glucosidase (EC 3.2.1.122), glvA (P54716). Source: Mechanism of GlvA from Bacillus subtilis: a detailed kinetic analysis of a 6-phospho-alpha-glucosidase from glycoside hydrolase family 4 (PMID 17676871).
  forward direction; cofactor NAD+, Mn2+; rate law Michaelis-Menten; pH 7.5, 37 °C; kcat 0.29 s^-1, kcat/Km(2-Nitrophenyl 6-phospho-beta-D-glucoside) 1000 M^-1 s^-1, Km(2-Nitrophenyl 6-phospho-beta-D-glucoside) 0.00029 M, concentration(Mn2+) 0.001 M, concentration(unknown compound) 6.5e-08 M, concentration(NAD+) 0.0001 M
  forward direction; cofactor NAD+, Mn2+; rate law Michaelis-Menten; pH 8.4, 37 °C; Km(2-Nitrophenyl 6-phospho-beta-D-glucoside) 0.0003 M, concentration(NAD+) 0.0001 M, concentration(Mn2+) 0.001 M, kcat 0.4 s^-1, concentration(unknown compound) 6.5e-08 M, kcat/Km(2-Nitrophenyl 6-phospho-beta-D-glucoside) 1300 M^-1 s^-1

Reaction: H2O + 2-Nitrophenyl 6-phospho-beta-D-glucoside <-> beta-D-Glucose 6-phosphate + o-Nitrophenol (SABIO-RK)